Pathway figure: Endosomal Toll-like Receptors in Clinically Overt and Silent Autoimmunity
Paper: Endosomal Toll-like Receptors in Clinically Overt and Silent Autoimmunity. Robert M Clancy, et al. Immunol Rev. ;269(1):76-84. PMC4685960, F3
Possible Homo sapiens genes, matched automatically to the figure's text: RO60, TLR7, STAT1, IL6, TNF

Caption: Within B cells, dendritic cells, and macrophages, the engagement of TLR7 with ligands, hY3 and Alu RNA, in the context of the two-receptor hypothesis (not shown) results in activation of pathways driven by epigenetic modifications influencing the transcription factors STAT1 and NF-κB. Intracellular Ro60 will attenuate this response by reducing the available pool of hY3, Alu RNA, and other noncoding RNAs. In addition, hydroxychloroquine inhibits TLR-dependent epigenetic modifications and cytokine production. HCQ is specific to the endosome and does not block downstream autocrine-paracrine cytokine signaling. *TLR7 that has completed the transition from latent to an active form.
